Enzyme: KAT8 (lysine acetyltransferase 8)
Organism: Homo sapiens
Source: iPTMnet

Substrates (acetylation sites) (3):
- BAZ2A (bromodomain adjacent to zinc finger domain 2A): K680 (UniProt); PMID 19578370
- CCAR2 (cell cycle and apoptosis regulator 2): K112 (UniProt); K215 (UniProt); PMID 24126058, 19608861
- KAT8 (lysine acetyltransferase 8): K274 (UniProt); PMID 21217699
